Organism: Homo sapiens

Regulation collected from pathway and interaction resources:
1. AR (Androgen receptor) regulates transcription of [this gene product] [HTRIdb; PMID 20610535]
2. FOXP3 (Forkhead box protein P3) regulates transcription of [this gene product] [HTRIdb; PMID 20554955]

Intercellular roles and location: intracellular

Target: BTBD9
Identifier: Q96Q07
Protein name: BTB/POZ domain-containing protein 9